Compound: Dehydroeburicoic acid
KEGG compound C16950
Also called: Dehydrotrametenolic acid

## Properties
  Formula: C31H48O3
  Exact mass: 468.3603
  Mol weight: 468.71

## Cross-references
  PubChem: 96023437
  KNApSAcK: C00023803
  NIKKAJI: J20.298C
